slc44a1a (ZFIN:ZDB-GENE-050417-204)
Organism: Danio rerio
Type: Gene Ontology causal activity model

Annotated activities:
- slc44a1a acts causally upstream of or within sensory perception of sound [mutant phenotype: PMID 28013291]